Identification of a transduction mechanism
Endogenous voltage gradients as mediators of cell-cell communication: strategies for investigating bioelectrical signals during pattern formation. Dany S. Adams, et al. Cell Tissue Res. ;352(1):10.1007/s00441-012-1329-4. PMC3869965, F3

Identification of a transduction mechanism. To identify which of several possible mechanisms is involved in transducing an epigenetic (biophysical) event into a biochemical signaling pathway, a suppression screen should be performed (). Each candidate transduction mechanism can be probed in turn by inhibiting it in an assay in which an induced change in transmembrane potential leads to an observable phenotype (increase in proliferation, up-regulation of a target gene, cell migration, etc.). For example, if gene X is up-regulated upon depolarization but this up-regulation does not occur in the presence of a GdCl, then voltage-gated calcium channel (VGCC) opening is implicated. If on the other hand a blocker of gap-junctional communication (GJC) abolishes the effects of depolarization, this suggests that the voltage-gated control of GJC and small molecule movement mediate the effects. Similar experiments with inhibitory drugs, dominant negative constructs and genetic deletion can be used to implicate serotonergic (5HT) signaling, butyrate-driven chromatin modifications (SLC5A8), integrin signaling, voltage-sensitive phosphatases (VSP), or other transduction mechanisms
